ARMCX5-GPRASP2 (Homo sapiens): relations recorded in Comparative Toxicogenomics Database

ARMCX5-GPRASP2 is affected by N(alpha)-methyl-L-tryptophan [PMID 31054353]; benzo[e]pyrene [PMID 30157460]; cadmium atom [PMID 35301059]; methapyrilene [PMID 30157460]; urethane [PMID 28818685].